Equation: S-(1-hydroxy-2-oxopropyl)-L-cysteinyl-[protein] + H2O = lactate + L-cysteinyl-[protein] + H(+)
Left side:
- S-(1-hydroxy-2-oxopropyl)-L-cysteinyl-[protein]: GENERIC:12430; reactive part S-(1-hydroxy-2-oxopropyl)-L-cysteine residue (CHEBI:131710)
- H2O [water]: CHEBI:15377; formula H2O, charge 0; SMILES O
Right side:
- lactate: CHEBI:24996; formula C3H5O3, charge -1; SMILES CC(O)C(=O)[O-]
- L-cysteinyl-[protein]: GENERIC:10131; reactive part L-cysteine residue (CHEBI:29950)
- H(+) [hydron]: CHEBI:15378; formula H, charge 1; SMILES [H+]
Reaction SMILES (left to right): *N[C@@H](CSC(O)C(C)=O)C(*)=O.[H]O[H]>>CC(O)C(=O)[O-].*N[C@@H](CS)C(*)=O.[H+]
Status: approved, chemically balanced.

Enzymes curated in Swiss-Prot (56 proteins, 54 organisms):
- Escherichia coli (strain K12): hchA (P31658; experimental; PMID:26102038, PMID:26774339); yhbO (P45470; experimental; PMID:26774339); yajL (Q46948; experimental; PMID:26774339)
- Homo sapiens (Human): PARK7 (Q99497; experimental; PMID:25416785)
- Bos taurus (Bovine): PARK7 (Q5E946; by similarity)
- Chlorocebus aethiops (Green monkey) (Cercopithecus aethiops): PARK7 (Q95LI9; by similarity)
- Danio rerio (Zebrafish) (Brachydanio rerio): park7 (Q5XJ36; by similarity)
- Escherichia coli (strain 55989 / EAEC): hchA (B7L8Y4; by sequence model)
- Escherichia coli (strain ATCC 8739 / DSM 1576 / NBRC 3972 / NCIMB 8545 / WDCM 00012 / Crooks): hchA (B1IZU5; by sequence model)
- Escherichia coli (strain K12 / DH10B): hchA (B1X6B7; by sequence model)
- Escherichia coli (strain K12 / MC4100 / BW2952): hchA (C4ZQN7; by sequence model)
- Escherichia coli (strain SE11): hchA (B6I112; by sequence model)
- Escherichia coli (strain SMS-3-5 / SECEC): hchA (B1LQP2; by sequence model)
- Escherichia coli (strain UTI89 / UPEC): hchA (Q1RAH5; by sequence model)
- Escherichia coli O139:H28 (strain E24377A / ETEC): hchA (A7ZN88; by sequence model)
- Escherichia coli O157:H7: hchA (Q8XB78; by sequence model)
- Escherichia coli O157:H7 (strain EC4115 / EHEC): hchA (B5YSJ3; by sequence model)
- Escherichia coli O17:K52:H18 (strain UMN026 / ExPEC): hchA (B7NBV8; by sequence model)
- Escherichia coli O1:K1 / APEC: hchA (A1ACB2; by sequence model)
- Escherichia coli O45:K1 (strain S88 / ExPEC): hchA (B7MCM0; by sequence model)
- Escherichia coli O6:H1 (strain CFT073 / ATCC 700928 / UPEC): hchA (P59331; by sequence model)
- Escherichia coli O6:K15:H31 (strain 536 / UPEC): hchA (Q0TGM8; by sequence model)
- Escherichia coli O7:K1 (strain IAI39 / ExPEC): hchA (B7NRB5; by sequence model)
- Escherichia coli O8 (strain IAI1): hchA (B7M3A5; by sequence model)
- Escherichia coli O81 (strain ED1a): hchA (B7MWF3; by sequence model)
- Escherichia coli O9:H4 (strain HS): hchA (A8A1G6; by sequence model)
- Gallus gallus (Chicken): PARK7 (Q8UW59; by similarity)
- Mesocricetus auratus (Golden hamster): PARK7 (Q7TQ35; by similarity)
- Mus musculus (Mouse): Park7 (Q99LX0; by similarity)
- Pseudomonas aeruginosa (strain ATCC 15692 / DSM 22644 / CIP 104116 / JCM 14847 / LMG 12228 / 1C / PRS 101 / PAO1): hchA (Q9I4K0; by sequence model)
- Pseudomonas aeruginosa (strain LESB58): hchA (B7UX51; by sequence model)
- Pseudomonas aeruginosa (strain UCBPP-PA14): hchA (Q02IV5; by sequence model)
- Pyrococcus abyssi (strain GE5 / Orsay): PYRAB04690 (Q9V1F8; by similarity)
- Pyrococcus furiosus (strain ATCC 43587 / DSM 3638 / JCM 8422 / Vc1): pfpI (Q51732; curator inference; PMID:27530919)
- Pyrococcus horikoshii (strain ATCC 700860 / DSM 12428 / JCM 9974 / NBRC 100139 / OT-3): PH1704 (O59413; by similarity)
- Rattus norvegicus (Rat): Park7 (O88767; by similarity)
- Salmonella typhimurium (strain LT2 / SGSC1412 / ATCC 700720): yajL (P55880; by similarity)
- Shigella boydii serotype 18 (strain CDC 3083-94 / BS512): hchA (B2TWL8; by sequence model)
- Shigella flexneri: hchA (P59332; by sequence model)
- Shigella flexneri serotype 5b (strain 8401): hchA (Q0T3G3; by sequence model)
- Shigella sonnei (strain Ss046): hchA (Q3Z0M5; by sequence model)
- Staphylococcus aureus (strain COL): hchA (Q5HIC4; by sequence model)
- Staphylococcus aureus (strain JH1): hchA (A6TZ28; by sequence model)
- Staphylococcus aureus (strain JH9): hchA (A5IQA5; by sequence model)
- Staphylococcus aureus (strain MRSA252): hchA (Q6GJB7; by sequence model)
- Staphylococcus aureus (strain MSSA476): hchA (Q6GBT6; by sequence model)
- Staphylococcus aureus (strain MW2): hchA (Q8NXY2; by sequence model)
- Staphylococcus aureus (strain Mu3 / ATCC 700698): hchA (A7WYY0; by sequence model)
- Staphylococcus aureus (strain Mu50 / ATCC 700699): hchA (P64312; by sequence model)
- Staphylococcus aureus (strain N315): hchA (P64313; by sequence model)
- Staphylococcus aureus (strain NCTC 8325 / PS 47): hchA (Q2G0M7; by sequence model)
- Staphylococcus aureus (strain Newman): hchA (A6QEK3; by sequence model)
- Staphylococcus aureus (strain USA300 / TCH1516): hchA (A8YZP8; by sequence model)
- Staphylococcus aureus (strain USA300): hchA (Q2FJ89; by sequence model)
- Staphylococcus aureus (strain bovine RF122 / ET3-1): hchA (Q2YSB0; by sequence model)
- Thermococcus kodakarensis (strain ATCC BAA-918 / JCM 12380 / KOD1) (Pyrococcus kodakaraensis (strain KOD1)): TK1284 (Q5JGM7; by similarity)

Literature: PMID:25416785, PMID:26102038, PMID:21696459, PMID:26774339, PMID:7848303

Enzyme classification: EC 3.5.1.124, protein deglycase
Gene Ontology function: GO:0036524 protein deglycase activity
Cross-references: MetaCyc RXN-17634; KEGG R11564
Rhea entry RHEA:49556.
